MNXR186628: reaction in the MetaNetX namespace

Reaction: all-trans-4,4'-diapolycopene (MNXM1810) + a reduced two electron carrier (MNXM36) + O2 (MNXM735438) = 4-hydroxy-4,4'-diapolycopene (MNXM818647) + Acceptor (MNXM8975) + H2O (WATER)
Not balanced or not checked.
Compounds:
- all-trans-4,4'-diapolycopene (MNXM1810; chebi:62449), C30H40, charge 0, SMILES CC(C)=C/C=C/C(C)=C/C=C/C(C)=C/C=C/C=C(C)/C=C/C=C(C)/C=C/C=C(C)C
- a reduced two electron carrier (MNXM36; metacycM:Donor-H2), H4*, charge 0, SMILES [H][*]([H])([H])[H]
- O2 (MNXM735438; chebi:15379), O2, charge 0, SMILES O=O
- 4-hydroxy-4,4'-diapolycopene (MNXM818647; metacycM:CPD-20452), C30H40O, charge 0, SMILES CC(C)=C/C=C/C(C)=C/C=C/C(C)=C/C=C/C=C(C)/C=C/C=C(C)/C=C/C=C(\C)CO
- Acceptor (MNXM8975; keggC:C00028)
- H2O (WATER; mnx:WATER), H2O, charge 0, SMILES [H]O[H]

The same reaction in each source database:
- MetaCyc RXN-18986: all-trans-4,4'-diapolycopene + a reduced two electron carrier + dioxygen => 4-hydroxy-4,4'-diapolycopene + an oxidized electron carrier + H2O
- ModelSEED rxn45994: O2 + 4,4'-Diapolycopene + Donor-H2 = H2O + Acceptor + 4-hydroxy-4,4'-diapolycopene
